Reaction catalysed:
- phytyl diphosphate + homogentisate + H(+) = 2-methyl-6-phytyl-1,4-benzene-1,4-diol + CO2 + diphosphate
Rhea reactions: phytyl diphosphate + homogentisate + H(+) = 2-methyl-6-phytyl-1,4-benzene-1,4-diol + CO2 + diphosphate (RHEA:37975)
Pathways recorded on its proteins:
- Cofactor biosynthesis; tocopherol biosynthesis (4)

Swiss-Prot proteins (4 in 3 organisms):
- Arabidopsis thaliana (Mouse-ear cress): HPT1 (Q8VWJ1)
- Oryza sativa subsp. japonica (Rice): HPT1 (B7FA90), HPT2 (Q0D576)
- Synechocystis sp. (strain ATCC 27184 / PCC 6803 / Kazusa): slr1736 (P73726)

This is EC 2.5.1.115, homogentisate phytyltransferase.
Other names: HPT
Class: Transferases (EC 2.-.-.-) > Transferring alkyl or aryl groups, other than methyl groups (EC 2.5.-.-) > Transferring alkyl or aryl groups, other than methyl groups (EC 2.5.1.-)
Comments:
- Involved in the biosynthesis of the vitamin E tocopherols.
- While the enzyme from the cyanobacterium Synechocystis PCC 6803 has an appreciable activity with geranylgeranyl diphosphate (EC 2.5.1.116), the enzyme from the plant Arabidopsis thaliana has only a low activity with that substrate.
- Formerly EC 2.5.1.n8.
